Compound: Reduced [2Fe-2S] ferredoxin
KEGG compound C22150

Reactions:
- 2 Reduced [2Fe-2S] ferredoxin + NAD+ + H+ <=> 2 Oxidized [2Fe-2S] ferredoxin + NADH (R05875, EC 1.18.1.3, 1.18.1.7)
- [Protein]-N6-(octanoyl)-L-lysine + [Fe-S] cluster scaffold protein carrying a [4Fe-4S]2+ cluster + 2 S-Adenosyl-L-methionine + 2 Reduced [2Fe-2S] ferredoxin + 8 H+ <=> [Protein]-N6-[(R)-dihydrolipoyl]-L-lysine + [Fe-S] cluster scaffold protein + 2 Hydrogen sulfide + 4 Fe2+ + 2 L-Methionine + 2 5'-Deoxyadenosine + 2 Oxidized [2Fe-2S] ferredoxin (R07767, EC 2.8.1.8)
- 4-Hydroxy-3-polyprenylbenzoate + 2 Reduced [2Fe-2S] ferredoxin + Oxygen + 2 H+ <=> 3,4-Dihydroxy-5-polyprenylbenzoate + 2 Oxidized [2Fe-2S] ferredoxin + H2O (R08770, EC 1.14.15.45, 1.14.13.-)
- (+)-epi-Isozizaene + 2 Reduced [2Fe-2S] ferredoxin + 2 H+ + Oxygen <=> (5S)-Albaflavenol + 2 Oxidized [2Fe-2S] ferredoxin + H2O (R08851, EC 1.14.15.39, 1.14.13.106)
- (5S)-Albaflavenol + 2 Reduced [2Fe-2S] ferredoxin + 2 H+ + Oxygen <=> Albaflavenone + 2 Oxidized [2Fe-2S] ferredoxin + 2 H2O (R08852, EC 1.14.15.39, 1.14.13.106)
- (+)-epi-Isozizaene + 2 Reduced [2Fe-2S] ferredoxin + 2 H+ + Oxygen <=> (5R)-Albaflavenol + 2 Oxidized [2Fe-2S] ferredoxin + H2O (R08853, EC 1.14.15.39, 1.14.13.106)
- (5R)-Albaflavenol + 2 Reduced [2Fe-2S] ferredoxin + 2 H+ + Oxygen <=> Albaflavenone + 2 Oxidized [2Fe-2S] ferredoxin + 2 H2O (R08854, EC 1.14.15.39, 1.14.13.106)
- Progesterone + 2 Reduced [2Fe-2S] ferredoxin + Oxygen <=> 15beta-Hydroxyprogesterone + 2 Oxidized [2Fe-2S] ferredoxin + H2O (R09587, EC 1.14.15.8)
- (+)-epi-Isozizaene + 4 Reduced [2Fe-2S] ferredoxin + 4 H+ + 2 Oxygen <=> Albaflavenone + 4 Oxidized [2Fe-2S] ferredoxin + 3 H2O (R10072, EC 1.14.15.39, 1.14.13.106)
- Cholest-4-en-3-one + 2 Reduced [2Fe-2S] ferredoxin + Oxygen <=> (25R)-26-Hydroxycholest-4-en-3-one + 2 Oxidized [2Fe-2S] ferredoxin + H2O (R11358, EC 1.14.15.28)
- (25R)-26-Hydroxycholest-4-en-3-one + 2 Reduced [2Fe-2S] ferredoxin + Oxygen <=> (25R)-26-Oxocholest-4-en-3-one + 2 Oxidized [2Fe-2S] ferredoxin + 2 H2O (R11359, EC 1.14.15.28)
- (25R)-26-Oxocholest-4-en-3-one + 2 Reduced [2Fe-2S] ferredoxin + Oxygen <=> (25R)-3-Oxocholest-4-en-26-oate + 2 Oxidized [2Fe-2S] ferredoxin + H2O (R11360, EC 1.14.15.28)
- Cholest-4-en-3-one + 6 Reduced [2Fe-2S] ferredoxin + 3 Oxygen <=> (25R)-3-Oxocholest-4-en-26-oate + 6 Oxidized [2Fe-2S] ferredoxin + 4 H2O (R11361, EC 1.14.15.28)
- 2 Reduced [2Fe-2S] ferredoxin + NADP+ + H+ <=> 2 Oxidized [2Fe-2S] ferredoxin + NADPH (R12422, EC 1.18.1.7)
- [Lipoyl-carrier protein E2]-N6-octanoyl-L-lysine + [Fe-S] cluster scaffold protein carrying a [4Fe-4S]2+ cluster + 2 S-Adenosyl-L-methionine + 2 Reduced [2Fe-2S] ferredoxin + 8 H+ <=> Enzyme N6-(dihydrolipoyl)lysine + [Fe-S] cluster scaffold protein + 2 Hydrogen sulfide + 4 Fe2+ + 2 L-Methionine + 2 5'-Deoxyadenosine + 2 Oxidized [2Fe-2S] ferredoxin (R12423, EC 2.8.1.8)
- [Glycine cleavage system H]-N6-octanoyl-L-lysine + [Fe-S] cluster scaffold protein carrying a [4Fe-4S]2+ cluster + 2 S-Adenosyl-L-methionine + 2 Reduced [2Fe-2S] ferredoxin + 8 H+ <=> Dihydrolipoylprotein + [Fe-S] cluster scaffold protein + 2 Hydrogen sulfide + 4 Fe2+ + 2 L-Methionine + 2 5'-Deoxyadenosine + 2 Oxidized [2Fe-2S] ferredoxin (R12424, EC 2.8.1.8)
- 2-Polyprenyl-6-methoxyphenol + 2 Reduced [2Fe-2S] ferredoxin + Oxygen + 2 H+ <=> 2-Methoxy-6-all-trans-polyprenyl-1,4-benzoquinol + 2 Oxidized [2Fe-2S] ferredoxin + H2O (R13426, EC 1.14.15.46)

Cross-references:
- PubChem: 405226341
